Dysregulation of the Myostatin Pathway in Mtm1−/y MiceThe members of the myostatin pathway analyzed in this manuscript at the mRNA or protein levels are indicated in this figure
Myostatin: a Circulating Biomarker Correlating with Disease in Myotubular Myopathy Mice and Patients. Catherine Koch, et al. Mol Ther Methods Clin Dev. 2020 Jun 12;17:1178-1189. PMC7267729, F5

Dysregulation of the Myostatin Pathway in Mtm1−/y MiceThe members of the myostatin pathway analyzed in this manuscript at the mRNA or protein levels are indicated in this figure. Genes regulation in Mtm1−/y mice is represented by color-coding as follows; upregulated genes (green), downregulated genes (red), or unchanged compared to WT (blue).

Text mining of the figure suggests these Homo sapiens genes: GDF11, SMAD2, SMAD3, MSTN
